A biochemical reaction

Equation:
5-Deoxy-D-ribulose 1-phosphate <=> Glycerone phosphate + Acetaldehyde

Compounds:
- Acetaldehyde (C00084, C2H4O)
- Glycerone phosphate (C00111, C3H7O6P)
- 5-Deoxy-D-ribulose 1-phosphate (C22280)

The reaction described above: 5-deoxy-D-ribulose 1-phosphate acetaldehyde-lyase (glycerone-phosphate-forming)
KEGG reaction R12612

Enzymes:
- 5-deoxyribulose 1-phosphate aldolase (EC 4.1.2.62)
